Organism: Yersinia pestis bv. Antiqua (strain Antiqua)

Sub-pathway: D-xylulose 5-phosphate from L-arabinose (bacterial route)
Step 1 of 3: L-arabinose isomerase, gene araA (YPA_1613), UniProt Q1C7J3, EC 5.3.1.4
  beta-L-arabinopyranose = L-ribulose [RHEA:14821]
  Cofactors: Mn(2+)
  Function: Catalyzes the conversion of L-arabinose to L-ribulose.
  Evidence for the pathway: by sequence model
Step 2 of 3: Ribulokinase, gene araB (YPA_1614), UniProt Q1C7J2, EC 2.7.1.16
  D-ribulose + ATP = D-ribulose 5-phosphate + ADP + H(+) [RHEA:17601]
  L-ribulose + ATP = L-ribulose 5-phosphate + ADP + H(+) [RHEA:22072]
  Evidence for the pathway: by sequence model

Pathway: L-arabinose degradation via L-ribulose (carbohydrate degradation) in Yersinia pestis bv. Antiqua (strain Antiqua).
